Organism: Homo sapiens

Ligands in cell-cell communication lists:
Amitriptyline: listed by MetaLinksDB; metabolite inhibition; score 958
Desflurane: listed by MetaLinksDB; metabolite inhibition; score 800; metabolite activation
Enflurane: listed by MetaLinksDB; metabolite activation; score 800
Isoflurane: listed by MetaLinksDB; metabolite activation; score 800
Sevoflurane: listed by MetaLinksDB; metabolite activation; score 800

Receptor: KCNA1
Protein name: Potassium voltage-gated channel subfamily A member 1